Target: F11
Organism: Homo sapiens
Identifier: P03951
Protein name: Coagulation factor XI

Regulation collected from pathway and interaction resources:
- F12 (Coagulation factor XII) activates F11 [SIGNOR; PMID 8427954]
- F2 (Prothrombin) activates F11 [HPRD, SPIKE, Wang; PMID 1652157]
- SERPINC1 (Antithrombin-III) inhibits F11 [SIGNOR, SPIKE, Wang; PMID 31030036]
- Signalling regulators without a cited paper, each inhibits F11: ZFHX3 [Wang]
- Binding partners, no direction known: F11 [DIP, HINT, HPRD, IntAct; PMID 16699514, 17884987, 25405503, 25728130, 28687203, 30801944, 31445854, 31833761, 31932224, 32393891, 1998667]; KNG1 [ELM, HINT, HPRD; PMID 27006387, 3650269, 291905, 30801944, 1652157, 3936495]

Intercellular roles and location: extracellular, intracellular, receptor, secreted